ODC1 (Homo sapiens): relations recorded in Comparative Toxicogenomics Database
Gene-to-gene relations here were derived automatically, often by joining two papers through a shared chemical. They need not mean that one gene acts on the other.

ODC1 catalyses a step that precedes the step catalysed by IL1B [PMID 21523861].
ODC1 changes the state of ATP5PF [PMID 15949477, 21523861]; BCL2 [PMID 17136320, 21523861]; BID [PMID 19464277, 21523861, 23660334]; CASP3 [PMID 19464277, 21523861, 23660334, 26884717]; IL2 [PMID 21523861, 22429591]; MMP2 [PMID 11929863, 17561096, 21523861]; PARP1 [PMID 21523861, 24100277]; PRNP [PMID 19697239, 21523861]; PTK2 [PMID 16124896, 17888894, 19464277, 21523861, 22440610, 22710416 and 2 more]; TP53 [PMID 17136320, 21523861, 22886373].
ODC1 controls consumption of ethanol [PMID 21523861].
ODC1 controls expression of BAD [PMID 21523861]; BCL2.
ODC1 controls production of reactive oxygen species [PMID 21523861].
ODC1 has its expression controlled by NAT10 [PMID 35877022]; PPARA [PMID 19710929]; TP53 [PMID 15016801].
ODC1 has its state changed by ABCC1 [PMID 12018890, 23052202, 26598702]; AQP9 [PMID 15336539, 16968895, 19100828, 23563754, 25953102, 26598702]; CSF3 [PMID 22940758, 26598702]; SLC2A1 [PMID 17064664, 26598702].
ODC1 is affected by (-)-epigallocatechin 3-gallate [PMID 12663506]; 17beta-estradiol [PMID 17522070, 21185374, 22574217, 30248606, 31614463, 32145629 and 1 more]; 17beta-hydroxy-5alpha-androstan-3-one [PMID 29581250]; 2,3,7,8-tetrachlorodibenzodioxine [PMID 12377990, 16467188, 17586704, 17942748, 18061397, 20106945 and 5 more]; 4-hydroxy-TEMPO [PMID 7662713]; 4-methylthio-2-oxobutanoic acid [PMID 16870157]; 5-fluorouracil; 9-cis-retinoic acid [PMID 15982314]; Acetylglucosamine [PMID 18047607]; Arsenic Trioxide [PMID 26598702]; CD437 [PMID 12958071]; CGP 52608 [PMID 28238834]; Cinobufagin [PMID 35447139]; Delta(9)-tetrahydrocannabinol [PMID 32103029]; Lactic Acid [PMID 30851411]; N(alpha)-methyl-L-tryptophan [PMID 31054353]; N-Nitrosopyrrolidine [PMID 32234424]; N-acetylsphingosine [PMID 17521618]; Resveratrol [PMID 12663506, 17521618, 31151226]; acetaldehyde [PMID 3986791]; acetylsalicylic acid [PMID 14976132]; aflatoxin B1 [PMID 15890375, 27153756]; all-trans-4-oxoretinoic acid [PMID 15982314]; all-trans-retinoic acid [PMID 15498508, 15982314]; aristolochic acid A [PMID 33212167].
ODC1 is affected by bathocuproine disulfonic acid [PMID 15477007]; belinostat [PMID 19606018]; benzo[a]pyrene [PMID 18061397, 19146932, 19770486, 21839799, 22316170, 27901495]; benzoates [PMID 29472718]; bexarotene [PMID 17178900]; bis(2-chloroethyl) sulfide [PMID 25102026]; bisphenol A [PMID 21786754, 25181051, 26063408, 30903817, 31601247, 32145629 and 3 more]; butanal [PMID 26079696]; cadmium atom [PMID 35301059]; cannabidiol [PMID 33244087]; carbamazepine [PMID 25979313]; chloropicrin [PMID 26352163]; cisplatin [PMID 27392435]; copper(II) sulfate [PMID 19549813]; curcumin [PMID 17198877]; cycloheximide [PMID 7662713]; cyclosporin A [PMID 22147139, 25562108]; deguelin [PMID 9834970]; dimethyl sulfoxide [PMID 7662713]; dimethylarsinous acid [PMID 16507463]; dioxygen [PMID 26516004]; diuron [PMID 21551480, 35967413]; doxorubicin [PMID 29803840]; ethanol [PMID 15353170, 28986285, 29361514]; fenazaquin [PMID 9834970].
ODC1 is affected by formaldehyde [PMID 3986791]; formic acid [PMID 3986791]; geraniol [PMID 11408542]; hydrogen peroxide [PMID 3986791, 20044591]; imatinib methanesulfonate [PMID 21935477]; isotretinoin [PMID 15982314]; menadione [PMID 20044591]; methoctramine tetrahydrochloride [PMID 19576191]; methotrexate [PMID 16598758]; methyl methanesulfonate [PMID 23649840]; myriocin [PMID 17521618]; nickel atom [PMID 24768652, 25583101]; nickel sulfate [PMID 18651567]; organophosphorus compound [PMID 23557688]; ozone [PMID 23033980, 35737395]; paraquat [PMID 7662713]; pentanal [PMID 26079696]; perfluorononanoic acid [PMID 32588087]; pesticide [PMID 23557688]; phenobarbital [PMID 19159669]; phorbol 13-acetate 12-myristate; pirinixic acid [PMID 19710929]; progesterone [PMID 18037150]; propranolol [PMID 2286747]; pyridaben [PMID 9834970].
ODC1 is affected by pyrrolidine dithiocarbamate [PMID 15477007]; quercetin [PMID 11238180]; quercitrin [PMID 25193878]; rotenone [PMID 9834970]; rottlerin [PMID 16520895]; silicon dioxide [PMID 25895662]; sulindac sulfide [PMID 16184548]; sunitinib [PMID 31533062]; tamibarotene [PMID 15498508]; teniposide [PMID 11585056]; trichostatin A [PMID 15901671, 19606018]; valproic acid [PMID 15901671, 17292431, 23179753, 25064622, 25979313, 28001369].
ODC1 is in a complex with RORA.